Organism: Mus musculus
Source: PhosphoSitePlus regulatory sites

Modified sites with a known effect (2):
- T886 phosphorylation: NPAKANVtPQSSSEL | function: activity, induced | process: signaling pathway regulation | note: T cell activation; induces TCR signaling | PMID 33970189
- S890 phosphorylation: ANVTPQSsSELRPTT | function: activity, induced | process: signaling pathway regulation | note: T cell activation; induces TCR signaling | PMID 33970189

Protein: Plcb4 (phospholipase C, beta 4)
Protein type: Carbohydrate Metabolism - inositol phosphate; EC 3.1.4.11; Phospholipase
UniProt: Q91UZ1
